Pathway figure: Signaling pathways in cardiac fibroblast
Paper: Cardiac Fibroblasts: Helping or Hurting. Mohammad Shameem, et al. Genes (Basel). 2025 Apr;16(4). PMC12026832, F3
Possible Homo sapiens genes, matched automatically to the figure's text: MTOR, APC, CTNNB1, SOX9, MST1, SAV1, LATS2, LATS1, TEAD4, TEAD1, ACTA2, TCF21, SFRP2, TBX20, CDK1, PCNA

Caption: Signaling pathways in cardiac fibroblast. (A) Activated PDGFR stimulates the Ras pathway, which leads to the activation of RAF proto-oncogene serine/threonine protein kinase (Raf-1). Raf-1 activates downstream effectors, including dual-specificity mitogen-activated protein kinase (MEK) and extracellular signal-regulated protein kinase (ERK1/2) which promote the phosphorylation of several transcription factors to induce cell proliferation, cell survival, and ECM-related gene expression. (B) TGF-β signaling pathway. TGF-β homodimers phosphorylate and form a heterotetrameric complex with two type I receptors. The signaling domain of the type I receptor mediates phosphorylation and the activation of Smad proteins. The activated Smad complex forms a transcriptional module with several transcription factors, and co-factors to promote the transcription of ECM-related target genes. TGF-β activated the AKT pathway via a RhoA-dependent manner to induce the transcription of target genes. (C) Wnt signaling pathway. Wnt ligands bind to a frizzled receptor and co-receptor LRP. In the absence of a Wnt signal, cytoplasmic b-catenin phosphorylated by a multiprotein complex consisting of Axin, APC protein, and several kinases, is targeted for ubiquitin-mediated degradation. Upon Wnt binding, the destruction complex is dissembled, allowing β-catenin to translocate into the nucleus, where it binds with transcription factors (TCF/LEF) to regulate downstream gene expression. (D) Hippo signaling pathway. Various physiological or pathological signals induce the Hippo signaling pathway in fibroblasts. Upon activation, Hippo kinase complexes MST1/2, MOB1 SAV, and LATS1/2 induce phosphorylation of YAP and TAZ. Phosphorylated YAP and TAZ are sequestered in the cytoplasm by 14-3-3 proteins or targeted for degradation. The inactivation of the Hippo kinase complex results in the nuclear translocation of YAP and TAZ. In the nucleus, YAP and TAZ bind with TEAD factors to regulate gene expression
